A KEGG ortholog group

[Diseases]
  Globozoospermia (H01208)
  Spermatogenic failure (H01282)

[Functional classification]
  KEGG Orthology (KO) > Not Included in Pathway or Brite > Unclassified: signaling and cellular processes > Others

This ortholog is zona pellucida-binding protein.
KEGG ortholog K25752
Symbol: ZPBP

[Genes in model organisms]
  Homo sapiens (human): ZPBP, ZPBP2
  Mus musculus (house mouse): Zpbp, Zpbp2
  Rattus norvegicus (rat): Zpbp2, Zpbp

[References]
  Mori E et al. Amino acid sequences of porcine Sp38 and proacrosin required for binding to the zona pellucida. Dev Biol 168:575-83 (1995) PMID:7729589
  Lin YN et al. Loss of zona pellucida binding proteins in the acrosomal matrix disrupts acrosome biogenesis and sperm morphogenesis. Mol Cell Biol 27:6794-805 (2007) doi:10.1128/MCB.01029-07
